Reactions of a pathway with the enzymes measured for them
1. Pyruvate + Succinate semialdehyde <-> 4-Hydroxy-2-ketopimelate
2. Pyruvate + Succinate semialdehyde <-> 4-Hydroxy-2-oxo-heptandioate
   Aldehyde-lyases (EC 4.1.2): Escherichia coli hpcH (Q47098)
   cofactors: Co2+
3. NAD+ + H2O + Succinate semialdehyde <-> NADH + H+ + Succinate
   succinate-semialdehyde dehydrogenase (NAD+) (EC 1.2.1.24): Acinetobacter baylyi tgnE (Q6F9G0); Homo sapiens ALDH5A1 (P51649)
   aldehyde dehydrogenase (NAD+) (EC 1.2.1.3): Bos taurus; Homo sapiens; Rattus norvegicus
   L-glutamate gamma-semialdehyde dehydrogenase (EC 1.2.1.88): Homo sapiens; Rattus norvegicus Aldh4a1 (P0C2X9)
   2,5-dioxovalerate dehydrogenase (EC 1.2.1.26): Acinetobacter baylyi ACIAD0131 (Q6FFQ0)
   succinate-semialdehyde dehydrogenase (NADP+) (EC 1.2.1.79): Mycobacterium tuberculosis gabD2 (P9WNX7), gabD1 (P9WNX9)
   inhibitors (-): AMP
4. H2O + NADP+ + Succinate semialdehyde <-> H+ + NADPH + Succinate
   2,5-dioxovalerate dehydrogenase (EC 1.2.1.26): Acinetobacter baylyi ACIAD0131 (Q6FFQ0); Halobacterium volcanii
   succinate-semialdehyde dehydrogenase (NADP+) (EC 1.2.1.79): Mycobacterium bovis; Mycobacterium smegmatis; Mycobacterium tuberculosis gabD2 (P9WNX7), gabD1 (P9WNX9)
   aldehyde reductase (EC 1.1.1.21): Sus scrofa
5. Pyruvate + Succinate semialdehyde <-> 2,4-Dihydroxyhept-2-enedioate
6. L-Tyrosine + O2 + Tetrahydrobiopterin <-> H2O + 6,7-Dihydrobiopterin + L-Dopa
   tyrosine 3-monooxygenase (EC 1.14.16.2): Rattus norvegicus Th (P04177)
7. S-Adenosyl-L-methionine + N-Methyltyramine <-> S-Adenosyl-L-homocysteine + Hordenine
8. S-Adenosyl-L-methionine + Dopamine <-> S-Adenosyl-L-homocysteine + 3-Methoxytyramine
9. S-Adenosyl-L-methionine + 3,4-Dihydroxymandelate <-> S-Adenosyl-L-homocysteine + 3-Methoxy-4-hydroxymandelate
10. S-Adenosyl-L-methionine + L-Noradrenaline <-> S-Adenosyl-L-homocysteine + L-Adrenaline
11. S-Adenosyl-L-methionine + 3,4-Dihydroxyphenylacetate <-> S-Adenosyl-L-homocysteine + Homovanillate
12. S-Adenosyl-L-methionine + Tyramine <-> S-Adenosyl-L-homocysteine + N-Methyltyramine
13. S-Adenosyl-L-methionine + L-Noradrenaline <-> S-Adenosyl-L-homocysteine + L-Normetanephrine
14. S-Adenosyl-L-methionine + 3,4-Dihydroxyphenylacetate <-> S-Adenosyl-L-homocysteine + 3-Methoxy-4-hydroxyphenylacetate
15. S-Adenosyl-L-methionine + L-Adrenaline <-> S-Adenosyl-L-homocysteine + L-Metanephrine
   catechol O-methyltransferase (EC 2.1.1.6): Mus musculus Tomt (A1Y9I9), Comt (O88587); Rattus norvegicus Comt (P22734)
   inhibitors (-): BIA 3-335; Iodoacetic acid; p-Chloromercuribenzoate
   cofactors: Mg2+
16. S-Adenosyl-L-methionine + 3,4-Dihydroxyphenylethyleneglycol <-> S-Adenosyl-L-homocysteine + 3-Methoxy-4-hydroxyphenylethyleneglycol
17. NAD+ + 4-Hydroxyphenylethanol <-> NADH + H+ + 4-Hydroxyphenylacetaldehyde
18. D-Glucose + 4-Hydroxyphenylethanol <-> H2O + Salidroside
19. O2 + L-Ascorbate + 3,4-Dihydroxyphenethylamine <-> H2O + L-Noradrenaline + Dehydroascorbate
   dopamine beta-monooxygenase (EC 1.14.17.1): Gallus gallus
20. O2 + L-Ascorbate + 4-(Trifluoromethyl)phenethylamine <-> H2O + Dehydroascorbate + 4-(Trifluoromethyl)phenylethanolamine
   dopamine beta-monooxygenase (EC 1.14.17.1): Bos taurus DBH (P15101)
21. O2 + L-Ascorbate + 2-Phenylethylamine <-> H2O + Phenylethanolamine + Dehydroascorbate
   dopamine beta-monooxygenase (EC 1.14.17.1): Bos taurus DBH (P15101)
22. O2 + L-Ascorbate + Tyramine <-> H2O + Dehydroascorbate + 1-(4-Hydroxyphenyl)-2-aminoethanol
   dopamine beta-monooxygenase (EC 1.14.17.1): Bos taurus DBH (P15101)
23. O2 + L-Ascorbate + Dopamine <-> H2O + L-Noradrenaline + Dehydroascorbate
   dopamine beta-monooxygenase (EC 1.14.17.1): Bos taurus DBH (P15101); Gallus gallus Q9I9A1
24. PQQ <-> Glutamate + Dopaquinone
25. O2 + Tyramine + N-(4-Methoxyphenyl)-N'-hydroxyguanidine <-> H2O + 1-(4-Hydroxyphenyl)-2-aminoethanol + N-(4-Methoxyphenyl)-N'-nitrosoimine
   dopamine beta-monooxygenase (EC 1.14.17.1): Bos taurus DBH (P15101)
26. O2 + (S)-3-(4-Hydroxyphenyl)lactate <-> H2O2 + 3-(4-Hydroxyphenyl)pyruvate
   (S)-2-hydroxy-acid oxidase (EC 1.1.3.15): Rattus norvegicus Hao2 (Q07523)
27. 3'-Phosphoadenylyl sulfate + Dopamine <-> Adenosine 3',5'-bisphosphate + Dopamine sulfate
   aryl sulfotransferase (EC 2.8.2.1): Homo sapiens SULT1A3 (P0DMM9), SULT1A1 (P50225), SULT1A2 (P50226)
   amine sulfotransferase (EC 2.8.2.3): Homo sapiens SULT1A3 (P0DMM9)
   estrone sulfotransferase (EC 2.8.2.4): Homo sapiens SULT1E1 (P49888)
28. NADH + H+ + O2 + 3-Hydroxyphenylacetate <-> NAD+ + H2O + 3,4-Dihydroxyphenylacetate
29. Reduced acceptor + 3,3',5'-Triiodothyronine <-> H+ + I- + Acceptor + 3,3'-Diiodothyronine
   thyroxine 5'-deiodinase (EC 1.21.99.4): Bos taurus Q9BDR5; Cavia porcellus; Gallus gallus DIO1 (O42411); Homo sapiens DIO1 (P49895); Mus musculus Dio1 (Q61153), Dio2 (Q9Z1Y9); Ovis aries; Rattus norvegicus Dio1 (P24389); Sus scrofa DIO1 (Q6QN13)
   inhibitors (-): Aurothioglucose; Iopanoic acid
30. H2O2 + p-Fluorophenol <-> H2O + 4-Fluorocatechol
   monophenol monooxygenase (EC 1.14.18.1): Agaricus bisporus PPO2 (O42713)
31. NADP+ + (R)-3-(4-Hydroxyphenyl)lactate <-> H+ + NADPH + 3-(4-Hydroxyphenyl)pyruvate
32. NAD+ + (R)-3-(4-Hydroxyphenyl)lactate <-> NADH + H+ + 3-(4-Hydroxyphenyl)pyruvate
33. 4-Hydroxymandelonitrile + UDPglucose <-> UDP + Dhurrin
34. 4-Hydroxymandelonitrile + UDPglucose <-> UDP + Taxiphyllin
35. UDPglucose + (S)-4-Hydroxymandelonitrile <-> UDP + Dhurrin
36. H+ + NADPH + Stizolobinate <-> NADP+ + 5-(L-alanin-3-yl)-2-hydroxy-cis,cis-muconate 6-semialdehyde
37. NADH + H+ + Stizolobinate <-> NAD+ + 5-(L-alanin-3-yl)-2-hydroxy-cis,cis-muconate 6-semialdehyde
38. 4-Hydroxyphenylacetonitrile <-> 4-Hydroxyphenylacetaldoxime
39. H+ + NADPH + O2 + 4-Hydroxyphenylacetonitrile <-> H2O + NADP+ + 4-Hydroxymandelonitrile
   phenylacetaldehyde oxime monooxygenase (EC 1.14.14.44): Prunus mume CYP71AN24 (A0A068Q609)
40. Caffeoyl-CoA + 3-(3,4-Dihydroxyphenyl)lactate <-> Coenzyme A + Rosmarinate
41. NAD+ + 3-(3,4-Dihydroxyphenyl)lactate <-> NADH + H+ + 3-(3,4-Dihydroxyphenyl)pyruvate
42. NAD+ + 3-(4-Hydroxyphenyl)lactate <-> NADH + H+ + 3-(4-Hydroxyphenyl)pyruvate
   diiodophenylpyruvate reductase (EC 1.1.1.96): Bos taurus
   malate dehydrogenase (EC 1.1.1.37): Trypanosoma cruzi
43. NADP+ + 3-(4-Hydroxyphenyl)lactate <-> H+ + NADPH + 3-(4-Hydroxyphenyl)pyruvate
44. H2O2 + 3,5-Diiodo-L-tyrosine + 3-Iodo-L-tyrosine <-> 2 H2O + 2-Aminoacrylate + Triiodothyronine
45. 3,5-Diiodo-L-tyrosine + HI <-> 3-Iodo-L-tyrosine + Iodine
46. H2O2 + 2 3,5-Diiodo-L-tyrosine <-> 2 H2O + L-Thyroxine + 2-Aminoacrylate
47. L-Dopachrome <-> CO2 + 5,6-Dihydroxyindole
48. L-Dopa + L-Dopachrome <-> Dopaquinone + 2-Carboxy-2,3-dihydro-5,6-dihydroxyindole
49. L-Dopachrome <-> 5,6-Dihydroxyindole-2-carboxylate
50. 2-Oxoglutarate + L-Dopa <-> L-Glutamate + 3-(3,4-Dihydroxyphenyl)pyruvate
   dihydroxyphenylalanine transaminase (EC 2.6.1.49): Homo sapiens; Rattus norvegicus
   inhibitors (-): Carbidopa
   cofactors: Pyridoxal phosphate
51. L-Tyrosine + 2-Oxoglutarate <-> L-Glutamate + 3-(4-Hydroxyphenyl)pyruvate
   histidinol-phosphate transaminase (EC 2.6.1.9): Thermotoga maritima hisC (Q9X0D0); Zymomonas mobilis
   tyrosine transaminase (EC 2.6.1.5): Klebsiella pneumoniae tyrB (O85746); Rattus norvegicus Tat (P04694); Thermococcus litoralis OCC_04737 (Q9UWK8), OCC_04335 (Q9UWK9); Trypanosoma cruzi P33447
   branched-chain-amino-acid transaminase (EC 2.6.1.42): Bacillus brevis; Methanococcus aeolicus ilvE (A6UWA0)
   aromatic-amino-acid transaminase (EC 2.6.1.57): Bacillus brevis; Methanococcus aeolicus; Saccharomyces cerevisiae ARO8 (P53090)
   aspartate transaminase (EC 2.6.1.1): Bacillus brevis; Escherichia coli aspC (P00509)
   cofactors: Pyridoxal phosphate
52. Fumarate + Acetoacetate <-> H2O + 4-Fumarylacetoacetate
53. 2-Oxohept-3-enedioate <-> 2-Hydroxyhepta-2,4-dienedioate
   2-hydroxymuconate tautomerase (EC 5.3.2.6): Bacillus subtilis ywhB (P70994)
54. H2O + 2-Oxohept-3-enedioate <-> 4-Hydroxy-2-oxo-heptandioate
55. H2O + 2-Oxohept-3-enedioate <-> 2,4-Dihydroxyhept-2-enedioate
56. H+ + NADPH + Stizolobate <-> NADP+ + 4-(L-alanin-3-yl)-2-hydroxy-cis,cis-muconate 6-semialdehyde
57. NADH + H+ + Stizolobate <-> NAD+ + 4-(L-alanin-3-yl)-2-hydroxy-cis,cis-muconate 6-semialdehyde
58. 3-Iodo-L-tyrosine + HI <-> L-Tyrosine + Iodine
59. NAD+ + 3,4-Dihydroxyphenylethyleneglycol <-> NADH + H+ + 3,4-Dihydroxymandelaldehyde
60. Glycine + 4-Hydroxyphenylacetyl-CoA <-> Coenzyme A + 4-Hydroxyphenylacetylglycine
61. H2O2 + Methylparaben <-> H2O + Methyl 3,4-dihydroxybenzoate
62. NAD+ + H2O + 3,4-Dihydroxyphenylglycolaldehyde <-> NADH + H+ + 3,4-Dihydroxyphenylglycolate
   aldehyde dehydrogenase (NAD+) (EC 1.2.1.3): Homo sapiens ALDH2 (P05091), ADH1A (P07327)
63. O2 + Tyramine + N-(4-Chlorophenyl)-N'-hydroxyguanidine <-> H2O + 1-(4-Hydroxyphenyl)-2-aminoethanol + N-(4-Chlorophenyl)-N'-nitrosoimine
   dopamine beta-monooxygenase (EC 1.14.17.1): Bos taurus DBH (P15101)
64. H2O2 + 4-Cresol <-> H2O + 4-Methylcatechol
   peroxidase (EC 1.11.1.7): Armoracia rusticana PRXC1A (P00433), PRXC1B (P15232), PRXC1C (P15233), PRXC2 (P17179), PRXC3 (P17180)
   monophenol monooxygenase (EC 1.14.18.1): Agaricus bisporus PPO2 (O42713)
65. H2O2 + 4-Chlorophenol <-> H2O + 4-Chlorocatechol
   monophenol monooxygenase (EC 1.14.18.1): Agaricus bisporus PPO2 (O42713)
66. H2O2 + p-Bromophenol <-> H2O + 4-Bromocatechol
   monophenol monooxygenase (EC 1.14.18.1): Agaricus bisporus
67. O2 + L-Dopa <-> 5-(L-alanin-3-yl)-2-hydroxy-cis,cis-muconate 6-semialdehyde
68. O2 + 2 L-Dopa <-> 2 H2O + 2 L-Dopaquinone
   monophenol monooxygenase (EC 1.14.18.1): Agaricus bisporus; Bos taurus TYR (Q8MIU0)
   inhibitors (-): trans-Cinnamaldehyde thiosemicarbazone
   cofactors: Cu2+
69. L-Dopa <-> CO2 + Dopamine
   aromatic-L-amino-acid decarboxylase (EC 4.1.1.28): Homo sapiens DDC (P20711); Periplaneta americana; Rattus norvegicus Ddc (P14173); Sus scrofa DDC (P80041)
   histidine decarboxylase (EC 4.1.1.22): Homo sapiens HDC (P19113)
   tyrosine decarboxylase (EC 4.1.1.25): Enterococcus faecalis tyrDC (P0DTQ4), tdc (Q838D6); Enterococcus faecium tdc (A0A481NV25)
   inhibitors (-): (S)-alpha-Fluoromethyltyrosine; Carbidopa
   cofactors: Pyridoxal phosphate
70. L-Tyrosine + O2 + L-Dopa <-> H2O + L-Dopa + Dopaquinone
   monophenol monooxygenase (EC 1.14.18.1): Agaricus bisporus PPO2 (O42713)
   inhibitors (-): Guanidium chloride; SDS
71. O2 + 2 L-Dopa <-> 2 H2O + 2 Dopaquinone
   monophenol monooxygenase (EC 1.14.18.1): Agaricus bisporus; Homo sapiens TYR (P14679); Pholiota nameko tyr1 (A7BHQ9)
   inhibitors (-): 2,4,2',4'-Tetrahydroxy-3-(3-methyl-2-butenyl)-chalcone; Arbutin; Kojic acid; L-Ascorbate; beta-Thujaplicin
72. O2 + L-Dopa <-> 4-(L-alanin-3-yl)-2-hydroxy-cis,cis-muconate 6-semialdehyde
73. L-Dopa <-> NH3 + 3,4-Dihydroxy-trans-cinnamate
74. H2O + O2 + 3-Methoxytyramine <-> NH3 + H2O2 + 3-Methoxy-4-hydroxyphenylacetaldehyde
75. H2O + O2 + L-Adrenaline <-> H2O2 + Methylamine + 3,4-Dihydroxymandelaldehyde
76. H2O + O2 + L-Normetanephrine <-> NH3 + H2O2 + 3-Methoxy-4-hydroxyphenylglycolaldehyde
77. H2O + O2 + L-Metanephrine <-> H2O2 + Methylamine + 3-Methoxy-4-hydroxyphenylglycolaldehyde
78. H2O + NADP+ + 4-Hydroxyphenylacetaldehyde <-> H+ + NADPH + 4-Hydroxyphenylacetate
79. NAD+ + H2O + 4-Hydroxyphenylacetaldehyde <-> NADH + H+ + 4-Hydroxyphenylacetate
80. H2O + O2 + L-Noradrenaline <-> NH3 + H2O2 + 3,4-Dihydroxymandelaldehyde
81. Acceptor + Dopaquinone <-> Reduced acceptor + 2-Carboxy-2,3-dihydro-5,6-dihydroxyindole
82. 3-(4-Hydroxyphenyl)pyruvate <-> CO2 + 4-Hydroxyphenylacetaldehyde
83. 3-(4-Hydroxyphenyl)pyruvate <-> 4-Hydroxy-enol-phenylpyruvate
   phenylpyruvate tautomerase (EC 5.3.2.1): Bos taurus MIF (P80177)
   2-hydroxymuconate tautomerase (EC 5.3.2.6): Bacillus subtilis ywhB (P70994)
   Interconverting keto- and enol- groups (EC 5.3.2): Escherichia coli pptA (P31992)
84. O2 + 3-(4-Hydroxyphenyl)pyruvate <-> CO2 + Homogentisate
   4-hydroxyphenylpyruvate dioxygenase (EC 1.13.11.27): Arabidopsis thaliana HPD (P93836); Daucus carota; Echinochloa crus-galli; Mus musculus Hpd (P49429); Rattus norvegicus Hpd (P32755); Streptomyces avermitilis hpd (Q53586)
   inhibitors (-): DAS645; DAS869; Sulcotrione
   cofactors: Fe2+; L-Ascorbate
85. O2 + 2 3-(4-Hydroxyphenyl)pyruvate <-> 2 CO2 + 2 4-Hydroxyphenylacetate
86. O2 + 3,4-Dihydroxyphenylacetate <-> 2-Hydroxy-5-carboxymethylmuconate semialdehyde
   3,4-dihydroxyphenylacetate 2,3-dioxygenase (EC 1.13.11.15): Brevibacterium fuscum Q45135
87. N-Hydroxy-L-tyrosine + Acceptor <-> CO2 + Reduced acceptor + Hydrogen + (Z)-4-Hydroxyphenylacetaldehyde-oxime
88. N-Hydroxy-L-tyrosine + Acceptor <-> CO2 + Reduced acceptor + Hydrogen + 4-Hydroxyphenylacetaldoxime
89. O2 + 2 5,6-Dihydroxyindole <-> 2 H2O + 2 Indole-5,6-quinone
90. CO2 + 5,6-Dihydroxyindole <-> 2-Carboxy-2,3-dihydro-5,6-dihydroxyindole
91. 5,6-Dihydroxyindole-2-carboxylate <-> Melanin
92. L-Glutamate + 4-Hydroxyphenylacetyl-CoA <-> Coenzyme A + 4-Hydroxyphenylacetylglutamine
93. H2O + 2-Hydroxyhepta-2,4-dienedioate <-> 2,4-Dihydroxyhept-2-enedioate
94. H2O + 2-Hydroxyhepta-2,4-dienedioate <-> 4-Hydroxy-2-ketopimelate
95. L-Tyrosine <-> NH3 + 4-Coumarate
   phenylalanine ammonia-lyase (EC 4.3.1.24): Arabidopsis thaliana PAL1 (P35510), PAL2 (P45724), PAL4 (Q9SS45); Petroselinum crispum; Rhodotorula glutinis PAL (Q2VMT1)
   tyrosine ammonia-lyase (EC 4.3.1.23): Arabidopsis thaliana PAL1 (P35510); Chondromyces crocatus cmdF (Q0VZ68); Cupriavidus metallidurans Rmet_0231 (Q1LRV9); Rhodobacter capsulatus; Rhodobacter sphaeroides hutH (Q3IWB0); Streptomyces globisporus Q8GMG0
   phenylalanine/tyrosine ammonia-lyase (EC 4.3.1.25): Zea mays PAL1 (Q8VXG7)
96. NAD+ + H2O + L-Tyrosine <-> NADH + H+ + NH3 + 3-(4-Hydroxyphenyl)pyruvate
   phenylalanine dehydrogenase (EC 1.4.1.20): Bacillus badius pdh (Q59224); Lysinibacillus sphaericus pdh (P23307)
97. L-Tyrosine <-> beta-Tyrosine
   tyrosine 2,3-aminomutase (EC 5.4.3.6): Chondromyces crocatus cmdF (Q0VZ68); Cupriavidus metallidurans Rmet_0231 (Q1LRV9); Streptomyces globisporus Q8GMG0
   inhibitors (-): 4-Coumarate
98. H2O + L-Tyrosine <-> Pyruvate + NH3 + Phenol
99. Pyruvate + L-Tyrosine <-> L-Alanine + 3-(4-Hydroxyphenyl)pyruvate
   alanine---oxo-acid transaminase (EC 2.6.1.12): Trypanosoma cruzi P33447
   tyrosine transaminase (EC 2.6.1.5): Klebsiella pneumoniae tyrB (O85746)
   aromatic-amino-acid transaminase (EC 2.6.1.57): Saccharomyces cerevisiae ARO9 (P38840)
   cofactors: Pyridoxal phosphate
100. 2 L-Tyrosine + O2 <-> 2 L-Dopa
   monophenol monooxygenase (EC 1.14.18.1): Agaricus bisporus
   inhibitors (-): beta-Thujaplicin
101. H+ + L-Tyrosine + NADPH + O2 <-> H2O + NADP+ + N-Hydroxy-L-tyrosine
   tyrosine N-monooxygenase (EC 1.14.14.36): Sorghum bicolor CYP79A1 (Q43135)
102. L-Tyrosine + O2 <-> H2O + L-Dopa
   monophenol monooxygenase (EC 1.14.18.1): Agaricus bisporus; Pholiota nameko tyr1 (A7BHQ9)
   inhibitors (-): Ergothioneine
103. H2O + L-Tyrosine + O2 <-> NH3 + H2O2 + 3-(4-Hydroxyphenyl)pyruvate
   L-amino-acid oxidase (EC 1.4.3.2): Bungarus fasciatus A8QL52; Daboia russelii G8XQX1, P0DI90, P86535; Naja kaouthia P0C2D4; Ophiophagus hannah
   cofactors: FAD
104. L-Tyrosine <-> CO2 + Tyramine
   tyrosine decarboxylase (EC 4.1.1.25): Arabidopsis thaliana ELI5 (Q8RY79); Enterococcus faecalis tyrDC (P0DTQ4), tdc (Q838D6); Enterococcus faecium tdc (A0A481NV25); Periplaneta americana
   cofactors: Pyridoxal phosphate
105. NAD+ + H2O + 3,4-Dihydroxymandelaldehyde <-> NADH + H+ + 3,4-Dihydroxymandelate
106. H2O + NADP+ + 3,4-Dihydroxymandelaldehyde <-> H+ + NADPH + 3,4-Dihydroxymandelate
107. H2O + O2 + Dopamine <-> NH3 + H2O2 + 3,4-Dihydroxyphenylacetaldehyde
108. NAD+ + H2O + 3-Methoxy-4-hydroxyphenylacetaldehyde <-> NADH + H+ + Homovanillate
109. H2O + NADP+ + 3-Methoxy-4-hydroxyphenylacetaldehyde <-> H+ + NADPH + Homovanillate
110. H2O + NADP+ + 3-Methoxy-4-hydroxyphenylglycolaldehyde <-> H+ + NADPH + 3-Methoxy-4-hydroxymandelate
111. NAD+ + H2O + 3-Methoxy-4-hydroxyphenylglycolaldehyde <-> NADH + H+ + 3-Methoxy-4-hydroxymandelate
112. ATP + Coenzyme A + 4-Hydroxyphenylacetate <-> Diphosphate + AMP + 4-Hydroxyphenylacetyl-CoA
113. NADH + H+ + O2 + 4-Hydroxyphenylacetate <-> NAD+ + H2O + 3,4-Dihydroxyphenylacetate
   With reduced flavin or flavoprotein as one donor, and incorporation of one atom of oxygen (EC 1.14.14): Acinetobacter baumannii C1-hpah (Q6Q271), C2-hpah (Q6Q272)
   4-hydroxyphenylacetate 3-monooxygenase (EC 1.14.14.9): Acinetobacter baumannii C1-hpah (Q6Q271), C2-hpah (Q6Q272)
   cofactors: FAD; Riboflavin-5-phosphate
114. H+ + NADPH + O2 + 4-Hydroxyphenylacetate <-> H2O + NADP+ + Homogentisate
115. NADH + H+ + O2 + 4-Hydroxyphenylacetate <-> NAD+ + H2O + Homogentisate
116. O2 + Homogentisate <-> H2O + CO2 + Gentisate aldehyde
117. O2 + Homogentisate <-> 4-Maleylacetoacetate
   homogentisate 1,2-dioxygenase (EC 1.13.11.5): Mus musculus
118. NAD+ + H2O + 2-Hydroxy-5-carboxymethylmuconate semialdehyde <-> NADH + H+ + 5-Carboxymethyl-2-hydroxymuconate
   With NAD(+) or NADP(+) as acceptor (EC 1.2.1): Escherichia coli
119. H2O + NADP+ + 2-Hydroxy-5-carboxymethylmuconate semialdehyde <-> H+ + NADPH + 5-Carboxymethyl-2-hydroxymuconate
120. O2 + Indole-5,6-quinone <-> H2O + Melanin
121. H2O + O2 + Tyramine <-> NH3 + H2O2 + 4-Hydroxyphenylacetaldehyde
   monoamine oxidase (EC 1.4.3.4): Homo sapiens MAOA (P21397), MAOB (P27338); Rattus norvegicus Maob (P19643), Maoa (P21396)
   primary-amine oxidase (EC 1.4.3.21): Homo sapiens AOC2 (O75106); Lathyrus cicera; Lens culinaris
   cofactors: FAD
122. NADH + H+ + O2 + Tyramine <-> NAD+ + H2O + Dopamine
123. NAD+ + H2O + 3,4-Dihydroxyphenylacetaldehyde <-> NADH + H+ + 3,4-Dihydroxyphenylacetate
   aldehyde dehydrogenase (NAD+) (EC 1.2.1.3): Homo sapiens ALDH2 (P05091), ADH1A (P07327), ALDH9A1 (P49189)
124. H2O + NADP+ + 3,4-Dihydroxyphenylacetaldehyde <-> H+ + NADPH + 3,4-Dihydroxyphenylacetate
125. NAD+ + H2O + Gentisate aldehyde <-> NADH + H+ + 2,5-Dihydroxybenzoate
126. 4-Maleylacetoacetate <-> 4-Fumarylacetoacetate
127. 5-Carboxymethyl-2-hydroxymuconate <-> 5-Carboxy-2-oxohept-3-enedioate
128. H2O2 + 2,5-Dihydroxybenzoate <-> H2O + O2 + Gentisate aldehyde
129. O2 + 2,5-Dihydroxybenzoate <-> 3-Maleylpyruvate
   gentisate 1,2-dioxygenase (EC 1.13.11.4): Pseudomonas alcaligenes xlnE (Q9S3U6); Pseudomonas putida C3VEG4; Ralstonia sp.
130. 2,5-Dihydroxybenzoate <-> CO2 + Hydroquinone
131. 5-Carboxy-2-oxohept-3-enedioate <-> CO2 + 2-Hydroxyhepta-2,4-dienedioate
132. 3-Maleylpyruvate <-> 3-Fumarylpyruvate
133. H2O + 3-Fumarylpyruvate <-> Pyruvate + Fumarate
134. 2 H2O2 <-> 2 H2O + O2
   Peroxidase (EC 1.11.1): Rattus norvegicus
   catalase (EC 1.11.1.6): Aspergillus niger catR (P55303); Bacillus altitudinis W6AYH3; Bacteroides fragilis katA (P45737); Bordetella pertussis katA (P0A323); Bos taurus CAT (P00432); Brucella abortus katA (P0A327); Burkholderia pseudomallei; Escherichia coli katE (P21179); Helicobacter pylori katA (P77872); Homo sapiens CAT (P04040); Listeria seeligeri kat (P24168); Micrococcus luteus katA (P29422); Neurospora crassa cat-1 (Q9C168); Proteus mirabilis katA (P42321); Pseudomonas aeruginosa katB (Q59635); Pseudomonas syringae katB (P46206); Saccharomyces cerevisiae; Serratia marcescens; Synechocystis sp. katG (P73911); Thermus thermophilus; Xanthomonas campestris
   monophenol monooxygenase (EC 1.14.18.1): Agaricus bisporus PPO2 (O42713); Concholepas concholepas P84619, P84620
   catalase-peroxidase (EC 1.11.1.21): Escherichia coli katG (P13029); Mycobacterium smegmatis; Mycobacterium tuberculosis
   inhibitors (-): 3-Amino-1,2,4-triazole; Azide; Cyanide; Hydroxylamine; O-Ethyl hydroxylamine; O-Methyl hydroxylamine; o-Dianisidine
   cofactors: Heme; Mn2+

Pathway: Tyrosine metabolism (SABIO-RK).